Acsl5 (Long-chain-fatty-acid--CoA ligase 5, O88813), Rattus norvegicus
============================================================

Lipid metabolism enzyme curated in SwissLipids (SLP:000001685). Curated reactions: 6.

1. ATP + CoA + (5Z,8Z,11Z,14Z)-eicosatetraenoate => (5Z,8Z,11Z,14Z)-eicosatetraenoyl-CoA + AMP + diphosphate (RHEA:19714)
2. 1 ATP + 1 11,12-epoxy-(5Z,8Z,14Z)-eicosatrienoate + 1 CoA => 1 AMP + 1 diphosphate + 1 11,12-epoxy-(5Z,8Z,14Z)-eicosatrienoyl-CoA (RHEA:52013)
3. 1 CoA + 1 14,15-epoxy-(5Z,8Z,11Z)-eicosatrienoate + 1 ATP => 1 14,15-epoxy-(5Z,8Z,11Z)-eicosatrienoyl-CoA + 1 diphosphate + 1 AMP (RHEA:52017)
4. 1 ATP + 1 5-hydroxy-(6E,8Z,11Z,14Z)-eicosatetraenoate + 1 CoA => 1 5-HETE-CoA + 1 AMP + 1 diphosphate (RHEA:52109)
5. 1 12-hydroxy-(5Z,8Z,10E,14Z)-eicosatetraenoate + 1 CoA + 1 ATP => 1 diphosphate + 1 AMP + 1 12-hydroxy-(5Z,8Z,10E,14Z)-eicosatetraenoyl-CoA (RHEA:52113)
6. 1 ATP + 1 15-hydroxy-(5Z,8Z,11Z,13E)-eicosatetraenoate + 1 CoA => 1 AMP + 1 diphosphate + 1 15-hydroxy-(5Z,8Z,11Z,13E)-eicosatetraenoyl-CoA (RHEA:52117)